A biochemical reaction

## Equation
Dextrin + H2O <=> D-Glucose + Dextrin

## Compounds
  H2O (C00001, H2O)
  D-Glucose (C00031, C6H12O6)
  Dextrin (C00721, (C12H20O10)n)

## Pathways
  Starch and sucrose metabolism (map00500)
  Metabolic pathways (map01100)

The reaction described above: dextrin 6-alpha-D-glucanohydrolase
KEGG reaction R01791

## Enzymes
  oligo-1,6-glucosidase (EC 3.2.1.10)
  glucan 1,4-alpha-glucosidase (EC 3.2.1.3)

## Orthologs
  glucoamylase (SGA1, K01178): budding yeast SGA1
  oligo-1,6-glucosidase (IMA, malL, K01182): budding yeast MAL32, IMA1, MAL12, IMA3, IMA5, IMA4, IMA2
  sucrase-isomaltase (SI, K01203): human SI
  maltase-glucoamylase (MGAM, K12047): human MGAM, MGAM2
  glucan 1,4-alpha-glucosidase (susB, K21574)

## Comment
  Same as: R06199
